Organism: Homo sapiens

Receptors in cell-cell communication lists:
ITGA2B+ITGB3: listed by CellPhoneDB v5, ICELLNET v2; Adhesion by Fibribogen; ligand-receptor; ECM interaction; PMID 26867579
ITGB2+ITGAM: listed by CellPhoneDB v5, ICELLNET v2; Adhesion by Fibribogen; ligand-receptor; ECM interaction; PMID 16601240
ITGAX+ITGB2: listed by CellPhoneDB v5; Adhesion by Fibribogen; ligand-receptor
TLR4 (Toll-like receptor 4): listed by ICELLNET v2; Innate immune: TLR; PMID 24661950

Ligand: FGA+FGG+FGB